E 2078
organism not stated, Comparative Toxicogenomics Database, MeSH C061285

Interactions in context:
- E 2078 binds to and results in decreased activity of OPRK1 protein (PMID 1976830)
